Curated chemical-gene interactions, Comparative Toxicogenomics Database
Organism: Homo sapiens

The compound binds to protein:
- CYP2A13 (PMID 27137136)

Interactions in context:
- the compound binds to and results in decreased activity of CYP1B1 protein (PMID 19563207)
- CYP2A13 protein results in increased oxidation of the compound (PMID 27137136)
- [NADP co-treated with CYP2A13 protein] results in increased oxidation of the compound (PMID 27137136)

Compound: 2-ethynylnaphthalene (MeSH C065012)
